# [3H]melatonin
Type: synthetic organic

Targets:
- MT1 receptor [MTNR1A] (agonist, full agonist; pKd 9.4-9.9; human; PMID 10696085)
- MT2 receptor [MTNR1B] (agonist, full agonist; pKd 9.0-9.6; human; PMID 10696085)